Organism: Homo sapiens

Complexes listed under this subunit:
- [this subunit] x4, VPS25 x4 [PDB; PDB:3htu]

Subunit: CHMP6